Organism: Neisseria meningitidis serogroup A / serotype 4A (strain DSM 15465 / Z2491)

Member: 7-cyano-7-deazaguanine synthase, gene queC (NMA0702), UniProt Q9JVT8, EC 6.3.4.20
  7-carboxy-7-carbaguanine + NH4(+) + 2 ATP => 7-cyano-7-carbaguanine + 2 AMP + 2 diphosphate + 2 H(+) [RHEA:27982]
  7-carboxy-7-carbaguanine + ATP + H(+) => 7-carboxyadenylyl-7-carbaguanine + diphosphate [RHEA:85175]
  7-carboxyadenylyl-7-carbaguanine + NH4(+) => 7-amido-7-carbaguanine + AMP + 2 H(+) [RHEA:85179]
  7-amido-7-carbaguanine + ATP => 7-iminomethyladenylyl-7-carbaguanine + diphosphate [RHEA:85183]
  7-iminomethyladenylyl-7-carbaguanine => 7-cyano-7-carbaguanine + AMP + H(+) [RHEA:85187]
  Cofactors: Zn(2+)
  Function: Catalyzes the ATP-dependent conversion of 7-carboxy-7-deazaguanine (CDG) to 7-cyano-7-deazaguanine (preQ(0)).
  Evidence for the pathway: by sequence model

Pathway: 7-cyano-7-deazaguanine biosynthesis (purine metabolism) in Neisseria meningitidis serogroup A / serotype 4A (strain DSM 15465 / Z2491).
